# PdxQ2 regulon

Organism: Rhodospirillum rubrum ATCC 11170
Source: RegPrecise 3
Regulator type: Transcription factor
Size: 4 genes in 4 operons
Method: comparative genomics reconstruction; positions are relative to the first gene's start codon

Regulated operons:
Operon Rru_A3040
  Site: TAAATTGTTAC-(1)-GTGACAATCTA at -105 (score 7.6)
  Rru_A3040: Cysteine desulfurase (EC 2.8.1.7)
Operon pdxQ2
  Site: CAACCTGTCAT-(0)-AGGACACTTTG at -191 (score 7.7)
  pdxQ2 (Rru_A3760): Transcriptional regulator, GntR/MocR family
Operon PF01810
  Site: CAAAGTGTCCT-(0)-ATGACAGGTTG at -35 (score 7.7)
  PF01810 (Rru_A3759): Transporter, LysE family
Operon pdxQ2
  Site: TAGATTGTCAC-(1)-GTAACAATTTA at -43 (score 7.6)
  pdxQ2 (Rru_A3041): Transcriptional regulator, GntR/MocR family

Biological process: Metabolite transport; Pyridoxine/pyridoxal homeostasis
Regulator family: GntR/MocR
Regulator locus tag: Rru_A3041, Rru_A3760
Regulog: PdxQ2 - Rhodospirillales
